Caption: Pathological mechanisms of mitochondrial dysfunction in NIBI. This figure illustrates how systemic infection drives mitochondrial dysfunction and brain injury in neonatal sepsis. Peripheral pathogens and endotoxins initially trigger exaggerated innate immune activation in neonatal monocytes and dendritic cells, leading to a cytokine storm with high levels of TNF‑α, IL‑1β, and IL‑6, as well as systemic inflammation. These signals, amplified by abundant TLR expression, promote mitochondrial damage and the release of mtROS and mtDNA, thereby establishing a vicious cycle of neuroinflammation and BBB breakdown. Within the neurovascular unit, endothelial mitochondrial dysfunction together with mtRos/mtdna‑mediated activation of NLRP3 and cGAS–STING signaling further disrupt tight junctions, increase BBB permeability, and drive production of IL‑1β and type I interferons. In the parenchyma, mitochondrial oxidative stress, respiratory chain inhibition, and excessive fission in neurons and oligodendrocytes result in loss of membrane potential, cytochrome c release, and apoptosis. Impaired mitophagy permits the accumulation of damaged mitochondria, sustaining mtROS and mtDNA release and reinforcing inflammatory injury. Together, these interconnected pathways link peripheral infection to BBB leakage, neuroinflammation, mitochondrial energy failure, and neuronal–oligodendroglial cell death in the developing brain (created in https://BioRender.com.)
Paper: Mitochondrial dysfunction in neonatal brain injury: from molecular mechanisms to therapeutic interventions. Chengqian Teng, et al. J Transl Med. 2026;24(NA). PMC13202918, F5
Pathway figure: Pathological mechanisms of mitochondrial dysfunction in NIBI
